FMN regulon
Ruminococcus gnavus ATCC 29149, RegPrecise 3

Biological process: Riboflavin biosynthesis
Effector: Flavin mononucleotide
Regulator family: RF00050
Regulog: FMN - Clostridia-3
Regulator type: RNA regulatory element
Size: 1 genes in 1 operons
Method: comparative genomics reconstruction; positions are relative to the first gene's start codon

Regulated operons:
Operon ribU
  Element: AATAAATCTTCGGGG... at -272 (score 97.4)
  ribU (RUMGNA_02978): Substrate-specific component RibU of riboflavin ECF transporter
